Organism: Homo sapiens

Ligands in cell-cell communication lists:
1. CNTN2 (Contactin-2): listed by CellTalkDB, Cellinker (via LIANA), ConnectomeDB2025, EMBRACE (via LIANA), LIANA consensus, LRdb, NicheNet v1, NicheNet v2, OmniPath ligrecextra, Ramilowski 2015, connectomeDB2020, iTALK; secreted ligand; inferred from the human pair; literature supported; predicted; PMID 12139915, 1720120, 8641271
2. CNTN1 (Contactin-1): listed by CellChatDB (via LIANA), CellChatDB v2, CellPhoneDB v5, Cellinker (via LIANA), ICELLNET v2, LIANA consensus, NicheNet v1, NicheNet v2, OmniPath ligrecextra; CNTN signalling; cell-cell contact; KEGG: hsa04514; adhesion-adhesion; Cell adhesion; stimulation; PMID 35922511, 32589946
3. BCAN (Brevican core protein): listed by CellTalkDB, EMBRACE (via LIANA), LIANA consensus, LRdb, NicheNet v2, OmniPath ligrecextra, Ramilowski 2015, iTALK; putative; PMID 32196115
4. NFASC (Neurofascin): listed by Cellinker (via LIANA), ConnectomeDB2025, NicheNet v1, NicheNet v2; inferred from the human pair; predicted; PMID 8922386, 9321706
5. ADAM10 (Disintegrin and metalloproteinase domain-containing protein 10): listed by CellTalkDB, LIANA consensus; PMID 30833305
6. APP (Amyloid-beta precursor protein): listed by NicheNet v1; predicted
7. NCAN (Neurocan core protein): listed by ConnectomeDB2025; inferred from the human pair; PMID 7513709
8. SEMA6C (Semaphorin-6C): listed by ConnectomeDB2025; inferred from the human pair; PMID 22632726
9. SEMA6D (Semaphorin-6D): listed by ConnectomeDB2025; inferred from the human pair; PMID 22632726

Receptor: NRCAM
Protein name: Neuronal cell adhesion molecule